D-ribulose-5-phosphate 3-epimerase
KEGG reaction R01529

[Equation]
D-Ribulose 5-phosphate <=> D-Xylulose 5-phosphate

[Compounds]
- D-Ribulose 5-phosphate (C00199, C5H11O8P)
- D-Xylulose 5-phosphate (C00231, C5H11O8P)

[Substrate-product pairs]
- D-Ribulose 5-phosphate / D-Xylulose 5-phosphate (RC00540)

[Pathways]
- Pentose phosphate pathway (map00030)
- Pentose and glucuronate interconversions (map00040)
- Carbon fixation by Calvin cycle (map00710)
- Metabolic pathways (map01100)
- Biosynthesis of secondary metabolites (map01110)
- Microbial metabolism in diverse environments (map01120)
- Carbon metabolism (map01200)
- Biosynthesis of amino acids (map01230)

[Modules]
- Pentose phosphate pathway (Pentose phosphate cycle) (M00004)
- Pentose phosphate pathway, non-oxidative phase, fructose-6P => ribose-5P (M00007)
- Reductive pentose phosphate cycle (Calvin cycle) (M00165)

[Enzymes]
- ribulose-phosphate 3-epimerase (EC 5.1.3.1)

[Orthologs]
- ribulose-phosphate 3-epimerase (rpe, RPE, K01783): human RPE, RPEL1; budding yeast RPE1; Arabidopsis AT1G63290, AT3G01850, RPE; E. coli rpe

[Cross-references]
- RHEA: 13680
